Data on one enzyme class from the literature (BRENDA) (part 15 of 15)
Reaction: ATP + D-fructose 6-phosphate = ADP + D-fructose 1,6-bisphosphate

Enzyme: EC 2.7.1.11: 6-phosphofructokinase.
Names used:
- 1-phosphofructokinase; Oryctolagus cuniculus [Russell 2010]
- 2-keto-3-deoxygluconate kinase; Haloferax volcanii [Pickl 2014]
- 6-phosphofructo 1-kinase; Oryctolagus cuniculus [Jenkins 2011]
- 6-phosphofructo-1-kinase; Sparus aurata, Oryctolagus cuniculus, Aspergillus niger, Homo sapiens, Dictyostelium discoideum [Mediavilla 2007, Marinho-Carvalho 2009, Mediavilla 2008, Capuder 2009, Martinez-Costa 2012]
- 6-phosphofructokinase I; Escherichia coli [Liu 2016]
- A/GTP-PFK; Pseudoclostridium thermosuccinogenes [Koendjbiharie 2020]
- ADP-dependent phosphofructokinase; Thermococcus kodakarensis [Shakir 2020]
- APE0012; Aeropyrum pernix [Ronimus 2001]
- At2g22480; Arabidopsis thaliana [Mustroph 2007]
- At4g26270; Arabidopsis thaliana [Mustroph 2007]
- At4g29220; Arabidopsis thaliana [Mustroph 2007]
- At4g32840; Arabidopsis thaliana [Mustroph 2007]
- At5g56630; Arabidopsis thaliana [Mustroph 2007]
- At5g61580; Arabidopsis thaliana [Mustroph 2007]
- ATP-dependent 6-phosphofructokinase; Homo sapiens, Oryctolagus cuniculus [Brueser 2012a, Brueser 2012b]
- ATP-dependent 6-phosphofructokinase isozyme 2; Escherichia coli [Ramirez-Sarmiento 2015]
- ATP-dependent PFK; Pseudomonas aeruginosa, Sporolactobacillus inulinus, Homo sapiens, Trypanosoma cruzi, Trypanosoma brucei brucei, Leishmania infantum [Banerjee 1986, Zheng 2017, Fernandes 2019]
- ATP-dependent phosphofructokinase; Spinacia oleracea [Winkler 2007]
- ATP-PFK; Aeropyrum pernix [Ronimus 2001]
- ATP: D-fructose-6-phosphate-1-phosphotransferase; Homo sapiens, Oryctolagus cuniculus [Brueser 2012a, Brueser 2012b]
- ATP:D-fructose-6-phosphate-1-phosphotransferase; Oryctolagus cuniculus [Marinho-Carvalho 2009]
- hosphofructokinase-1; Teladorsagia circumcincta [Walker 2012]
- HVO_A0328; Haloferax volcanii [Pickl 2014]
- KDG kinase; Haloferax volcanii [Pickl 2014]
- KDGal kinase; Haloferax volcanii [Pickl 2014]
- KDGK-1; Haloferax volcanii [Pickl 2014]
- KDGK-2; Haloferax volcanii [Pickl 2014]
- LmPFK; Leishmania infantum [Fernandes 2019]
- muscle-type phosphofructokinase (PFKM); Mus musculus [Nakamura 2010]
- OC_Os04g39420 (locus name); Oryza sativa [Mustroph 2013]
- PFK; Sus scrofa, Oryctolagus cuniculus, Mus musculus, Sparus aurata, Homo sapiens, Dictyostelium discoideum, Geobacillus stearothermophilus, Saccharomyces cerevisiae, Bacillus methanolicus [Kamp 2007, Marinho-Carvalho 2009, Nakamura 2010, Mediavilla 2008, Martinez-Costa 2012, Mosser 2012, Brueser 2012b, Banaszak 2011, Le 2017, Whitaker 2016]
- PFK-1; Oryctolagus cuniculus, Bos taurus, Mus musculus, Teladorsagia circumcincta, Canis lupus familiaris [Russell 2008, Russell 2009, Garcia 2009, Walker 2012, Jenkins 2011, Russell 2010, Kanai 2019a, Kanai 2019b, Kanai 2019c, Zhang 2016]
- Pfk-2; Escherichia coli [Rivas-Pardo 2011]
- Pfk-2 (isoform); Escherichia coli [Cabrera 2011]
- PFK-L; Gallus gallus, Homo sapiens, Canis lupus familiaris [Seki 2006, Wang 2013, Fernandes 2019, Kanai 2019b, Kanai 2019c]
- PFK-M; Gallus gallus, Homo sapiens, Canis lupus familiaris [Seki 2006, Wang 2013, Fernandes 2019, Kanai 2019b, Kanai 2019c]
- PFK-P; Homo sapiens, Canis lupus familiaris [Fernandes 2019, Cardim Pires 2017, Kanai 2019b, Kanai 2019c]
- PFK1; Aspergillus niger, Arabidopsis thaliana, Saccharomyces cerevisiae, Salmonella enterica subsp. enterica serovar Typhimurium, Homo sapiens, Rattus norvegicus [Mesojednik 2005, Mlakar 2006, Mustroph 2007, Barcena 2007, Capuder 2009, Paterson 2009, Webb 2015, Wang 2013, Ismail 2017]
- PFK1 (liver isoform); Homo sapiens [Webb 2017]
- PFK1 (wild-type strain MGA3, encoded on plasmid pBM19); Bacillus methanolicus [Le 2017]
- PFK1 (wild-type strain PB1, encoded on plasmid pBM20); Bacillus methanolicus [Le 2017]
- PFK2; Arabidopsis thaliana, Salmonella enterica subsp. enterica serovar Typhimurium [Mustroph 2007, Paterson 2009]
- PFK2 (wild-type strain MGA3, chromosomal enzyme); Bacillus methanolicus [Le 2017]
- PFK2 (wild-type strain PB1, chromosomal enzyme); Bacillus methanolicus [Le 2017]
- PFK3; Arabidopsis thaliana [Mustroph 2007]
- PFK4; Arabidopsis thaliana [Mustroph 2007]
- PFK5; Arabidopsis thaliana [Mustroph 2007]
- PFK6; Arabidopsis thaliana [Mustroph 2007]
- PFK7; Arabidopsis thaliana [Mustroph 2007]
- PFKA; Aspergillus niger, Clostridium acetobutylicum, Escherichia coli [van der Straat 2013, Ventura 2013, Liu 2016, Koendjbiharie 2020]
- PFKA (isozyme); Mycobacterium tuberculosis [Phong 2013]
- PFKA1; Streptomyces coelicolor [Borodina 2008]
- PFKA2; Streptomyces coelicolor [Borodina 2008]
- PFKA3; Streptomyces coelicolor [Borodina 2008]
- pfkB; Escherichia coli [Ramirez-Sarmiento 2015]
- PFKL; Homo sapiens [Webb 2017]
- PFKM; Sparus aurata, Mus musculus, Homo sapiens [Mediavilla 2007, Garcia 2009, Kloos 2014]
- PFKMS (spermatogenic cell-specific PFKM variant isozyme); Mus musculus [Nakamura 2010]
- PFKP (phosphofructokinase 1 platelet isoform); Homo sapiens [Lee 2020]
- PfpA4; Oryza sativa [Mustroph 2013]
- phosphofructo-1-kinase; Mus musculus [Garcia 2009]
- phosphofructokinase; Salmonella enterica subsp. enterica serovar Typhimurium, Homo sapiens, Dictyostelium discoideum, Geobacillus stearothermophilus, Mycobacterium tuberculosis, Trypanosoma cruzi, Trypanosoma brucei brucei, Leishmania infantum [Paterson 2009, Martinez-Costa 2012, Mosser 2012, Phong 2013, Fernandes 2019]
- phosphofructokinase 1; Oryctolagus cuniculus, Saccharomyces cerevisiae, Rattus norvegicus [Banaszak 2011, Ismail 2017]
- phosphofructokinase M; Mus musculus [Nakamura 2010]
- phosphofructokinase-1; Escherichia coli, Oryctolagus cuniculus, Bos taurus, Homo sapiens, Geobacillus stearothermophilus, Canis lupus familiaris, Mus musculus [Peskov 2008, Russell 2008, Russell 2009, Brueser 2012a, Jenkins 2011, Brueser 2012b, Whitaker 2016, Kanai 2019a, Webb 2017, Kanai 2019b, Kanai 2019c, Zhang 2016]
- phosphofructokinase-2; Escherichia coli [Rivas-Pardo 2011]
- phosphofructokinase-2 (isoform); Escherichia coli [Cabrera 2011]
- phosphofructokinase-M; Mus musculus [Richard 2007]
- phosphofructokinase-P; Homo sapiens [Cardim Pires 2017]
- TbPFK; Trypanosoma brucei brucei [Fernandes 2019]
- TcPFK; Trypanosoma cruzi [Fernandes 2019]

References:
[Banerjee 1986] Banerjee, P.C. Accumulation of fructose 1,6-bisphosphate in mutant cells of mucoid Pseudomonas aeruginosa as an evidence of phosphofructokinase activity (1986), Arch. Microbiol., 144, 405-407.
[Mesojednik 2005] Mesojednik, S.; Legisa, M. Posttranslational modification of 6-phosphofructo-1-kinase in Aspergillus niger (2005), Appl. Environ. Microbiol., 71, 1425-1432.
[Mlakar 2006] Mlakar, T.; Legisa, M. citrate inhibition-resistant form of 6-phosphofructo-1-kinase from Aspergillus niger (2006), Appl. Environ. Microbiol., 72, 4515-4521.
[Mediavilla 2007] Mediavilla, D.; Meton, I.; Baanante, I.V. Purification and kinetic properties of 6-phosphofructo-1-kinase from gilthead sea bream muscle (2007), Biochim. Biophys. Acta, 1770, 706-715.
[Seki 2006] Seki, Y.; Sato, K.; Kono, T.; Akiba, Y. Two types of phosphofructokinase-1 differentially regulate the glycolytic pathway in insulin-stimulated chicken skeletal muscle (2006), Comp. Biochem. Physiol. B, 143B, 344-350.
[Winkler 2007] Winkler, C.; Delvos, B.; Martin, W.; Henze, K. Purification, microsequencing and cloning of spinach ATP-dependent phosphofructokinase link sequence and function for the plant enzyme (2007), FEBS J., 274, 429-438.
[Mustroph 2007] Mustroph, A.; Sonnewald, U.; Biemelt, S. Characterisation of the ATP-dependent phosphofructokinase gene family from Arabidopsis thaliana (2007), FEBS Lett., 581, 2401-2410.
[Barcena 2007] Barcena, M.; Radermacher, M.; Baer, J.; Kopperschlaeger, G.; Ruiz, T. The structure of the ATP-bound state of S. cerevisiae phosphofructokinase determined by cryo-electron microscopy (2007), J. Struct. Biol., 159, 135-143.
[Kamp 2007] Kamp, G.; Schmidt, H.; Stypa, H.; Feiden, S.; Mahling, C.; Wegener, G. Regulatory properties of 6-phosphofructokinase and control of glycolysis in boar spermatozoa (2007), Reproduction, 133, 29-40.
[Richard 2007] Richard, A.M.; Webb, D.L.; Goodman, J.M.; Schultz, V.; Flanagan, J.N.; Getty-Kaushik, L.; Deeney, J.T.; Yaney, G.C.; Dunaway, G.A.; Berggren, P.O.; Tornheim, K. Tissue-dependent loss of phosphofructokinase-M in mice with interrupted activity of the distal promoter: impairment in insulin secretion (2007), Am. J. Physiol. Endocrinol. Metab., 293, E794-E801.
[Peskov 2008] Peskov, K.; Goryanin, I.; Demin, O. Kinetic model of phosphofructokinase-1 from Escherichia coli (2008), J. Bioinform. Comput. Biol., 6, 843-867.
[Russell 2008] Russell, P.; Williams, A.; Marquez, K.; Tahir, Z.; Hosseinian, B.; Lam, K. Some characteristics of rabbit muscle phosphofructokinase-1 inhibition by ascorbate (2008), J. Enzyme Inhib. Med. Chem., 23, 411-417.
[Borodina 2008] Borodina, I.; Siebring, J.; Zhang, J.; Smith, C.P.; van Keulen, G.; Dijkhuizen, L.; Nielsen, J. Antibiotic overproduction in Streptomyces coelicolor A3 2 mediated by phosphofructokinase deletion (2008), J. Biol. Chem., 283, 25186-25199.
[Marinho-Carvalho 2009] Marinho-Carvalho, M.M.; Costa-Mattos, P.V.; Spitz, G.A.; Zancan, P.; Sola-Penna, M. Calmodulin upregulates skeletal muscle 6-phosphofructo-1-kinase reversing the inhibitory effects of allosteric modulators (2009), Biochim. Biophys. Acta, 1794, 1175-1180.
[Nakamura 2010] Nakamura, N.; Mori, C.; Eddy, E.M. Molecular complex of three testis-specific isozymes associated with the mouse sperm fibrous sheath: Hexokinase 1 (HK1S), phosphofructokinase M (PFKMS), and glutathione-S-transferase, mu class, 5 (GSTM5) (2010), Biol. Reprod., 82, 504-515.
[Mediavilla 2008] Mediavilla, D.; Meton, I.; Baanante, I.V. Purification and kinetic characterization of 6-phosphofructo-1-kinase from the liver of gilthead sea bream (Sparus aurata) (2008), J. Biochem., 144, 235-244.
[Capuder 2009] Capuder, M.; Solar, T.; Bencina, M.; Legisa, M. Highly active, citrate inhibition resistant form of Aspergillus niger 6-phosphofructo-1-kinase encoded by a modified pfkA gene (2009), J. Biotechnol., 144, 51-57.
[Russell 2009] Russell, P.; Williams, A.; Marquez, K.; Hua, T.; Ehya, F.; Hardamon, C.; Tallman, T.; Valdez, P. Effect of ammonium, sodium, and potassium ions on rabbit muscle phosphofructokinase-1 and adenylate kinase activities (2009), J. Enzyme Inhib. Med. Chem., 24, 930-936.
[Paterson 2009] Paterson, G.K.; Cone, D.B.; Peters, S.E.; Maskell, D.J. Redundancy in the requirement for the glycolytic enzymes phosphofructokinase (Pfk) 1 and 2 in the in vivo fitness of Salmonella enterica serovar Typhimurium (2009), Microb. Pathog., 46, 261-265.
[Garcia 2009] Garcia, M.; Pujol, A.; Ruzo, A.; Riu, E.; Ruberte, J.; Arbos, A.; Serafin, A.; Albella, B.; Feliu, J.E.; Bosch, F. Phosphofructo-1-kinase deficiency leads to a severe cardiac and hematological disorder in addition to skeletal muscle glycogenosis (2009), PLoS Genet., 5, e1000615.
[Rivas-Pardo 2011] Rivas-Pardo, J.; Caniuguir, A.; Wilson, C.; Babul, J.; Guixe, V. Divalent metal cation requirements of phosphofructokinase-2 from E. coli. Evidence for a high affinity binding site for Mn2+ (2011), Arch. Biochem. Biophys., 505, 60-66.
[Brueser 2012a] Brueser, A.; Kirchberger, J.; Schoeneberg, T. Altered allosteric regulation of muscle 6-phosphofructokinase causes Tarui disease (2012), Biochem. Biophys. Res. Commun., 427, 133-137.
[Martinez-Costa 2012] Martinez-Costa, O.; Sanchez, V.; Lázaro, A.; Hernandez, E.; Tornheim, K.; Aragon, J. Distinct functional roles of the two terminal halves of eukaryotic phosphofructokinase (2012), Biochem. J., 445, 213-218.
[Mosser 2012] Mosser, R.; Reddy, M.; Bruning, J.; Sacchettini, J.; Reinhart, G. Structure of the apo form of Bacillus stearothermophilus phosphofructokinase (2012), Biochemistry, 51, 769-775.
[Walker 2012] Walker, L.R.; Simcock, D.C.; Pedley, K.C.; Simpson, H.V.; Brown, S. The kinetics and regulation of phosphofructokinase from Teladorsagia circumcincta (2012), Exp. Parasitol., 130, 348-353.
[Jenkins 2011] Jenkins, C.M.; Yang, J.; Sims, H.F.; Gross, R.W. Reversible high affinity inhibition of phosphofructokinase-1 by acyl-CoA: a mechanism integrating glycolytic flux with lipid metabolism (2011), J. Biol. Chem., 286, 11937-11950.
[Cabrera 2011] Cabrera, R.; Baez, M.; Pereira, H.M.; Caniuguir, A.; Garratt, R.C.; Babul, J. The crystal complex of phosphofructokinase-2 of Escherichia coli with fructose-6-phosphate: Kinetic and structural analysis of the allosteric ATP inhibition (2011), J. Biol. Chem., 286, 5774-5783.
[Brueser 2012b] Brueser, A.; Kirchberger, J.; Kloos, M.; Straeter, N.; Schoeneberg, T. Functional linkage of adenine nucleotide binding sites in mammalian muscle 6-phosphofructokinase (2012), J. Biol. Chem., 287, 17546-17553.
[Russell 2010] Russell, P.; Williams, A.; Abbott, A.; Chadwick, J.; Ehya, F.; Flores, R.; Hardamon, C. Effect of lithium salts on lactate dehydrogenase, adenylate kinase, and 1-phosphofructokinase activities (2010), J. Enzyme Inhib. Med. Chem., 25, 551-556.
[Banaszak 2011] Banaszak, K.; Mechin, I.; Obmolova, G.; Oldham, M.; Chang, S.H.; Ruiz, T.; Radermacher, M.; Kopperschlaeger, G.; Rypniewski, W. The crystal structures of eukaryotic phosphofructokinases from bakers yeast and rabbit skeletal muscle (2011), J. Mol. Biol., 407, 284-297.
[Phong 2013] Phong, W.; Lin, W.; Rao, S.; Dick, T.; Alonso, S.; Pethe, K. Characterization of phosphofructokinase activity in Mycobacterium tuberculosis reveals that a functional glycolytic carbon flow is necessary to limit the accumulation of toxic metabolic intermediates under hypoxia (2013), PLoS ONE, 8, e56037.
[Ronimus 2001] Ronimus, R.S.; Kawarabayasi, Y.; Kikuchi, H.; Morgan, H.W. Cloning, expression and characterisation of a Family B ATP-dependent phosphofructokinase activity from the hyperthermophilic crenarachaeon Aeropyrum pernix (2001), FEMS Microbiol. Lett., 202, 85-90.
[Kloos 2014] Kloos, M.; Brüser, A.; Kirchberger, J.; Schöneberg, T.; Sträter, N. Crystallization and preliminary crystallographic analysis of human muscle phosphofructokinase, the main regulator of glycolysis (2014), Acta Crystallogr. Sect. F, 70, 578-582.
[van der Straat 2013] van der Straat, L.; Tamayo-Ramos, J.; Schonewille, T.; de Graaff, L. Overexpression of a modified 6-phosphofructo-1-kinase results in an increased itaconic acid productivity in Aspergillus niger (2013), AMB Express, 3, 1-19.
[Ventura 2013] Ventura, J.R.; Hu, H.; Jahng, D. Enhanced butanol production in Clostridium acetobutylicum ATCC 824 by double overexpression of 6-phosphofructokinase and pyruvate kinase genes (2013), Appl. Microbiol. Biotechnol., 97, 7505-7516.
[Ramirez-Sarmiento 2015] Ramirez-Sarmiento, C.A.; Baez, M.; Zamora, R.A.; Balasubramaniam, D.; Babul, J.; Komives, E.A.; Guixe, V. The folding unit of phosphofructokinase-2 as defined by the biophysical properties of a monomeric mutant (2015), Biophys. J., 108, 2350-2361.
[Pickl 2014] Pickl, A.; Johnsen, U.; Archer, R.; Schönheit, P. Identification and characterization of 2-keto-3-deoxygluconate kinase and 2-keto-3-deoxygalactonate kinase in the haloarchaeon Haloferax volcanii (2014), FEMS Microbiol. Lett., 361, 76-83.
[Mustroph 2013] Mustroph, A.; Stock, J.; Hess, N.; Aldous, S.; Dreilich, A.; Grimm, B. Characterization of the phosphofructokinase gene family in rice and its expression under oxygen deficiency stress (2013), Front. Plant Sci., 4, 125.
[Webb 2015] Webb, B.A.; Forouhar, F.; Szu, F.E.; Seetharaman, J.; Tong, L.; Barber, D.L. Structures of human phosphofructokinase-1 and atomic basis of cancer-associated mutations (2015), Nature, 523, 111-114.
[Wang 2013] Wang, G.; Xu, Z.; Wang, C.; Yao, F.; Li, J.; Chen, C.; Sun, S. Differential phosphofructokinase-1 isoenzyme patterns associated with glycolytic efficiency in human breast cancer and paracancer tissues (2013), Oncol. Lett., 6, 1701-1706.
[Le 2017] Le, S.B.; Heggeset, T.M.B.; Haugen, T.; Naerdal, I.; Brautaset, T. 6-Phosphofructokinase and ribulose-5-phosphate 3-epimerase in methylotrophic Bacillus methanolicus ribulose monophosphate cycle (2017), Appl. Microbiol. Biotechnol., 101, 4185-4200 .
[Zheng 2017] Zheng, L.; Liu, M.; Sun, J.; Wu, B.; He, B. Sodium ions activated phosphofructokinase leading to enhanced D-lactic acid production by Sporolactobacillus inulinus using sodium hydroxide as a neutralizing agent (2017), Appl. Microbiol. Biotechnol., 101, 3677-3687 .
[Whitaker 2016] Whitaker, A.; Reinhart, G. The effect of introducing small cavities on the allosteric inhibition of phosphofructokinase from Bacillus stearothermophilus (2016), Arch. Biochem. Biophys., 607, 1-6 .
[Fernandes 2019] Fernandes, P.; Kinkead, J.; McNae, I.; Bringaud, F.; Michels, P.; Walkinshaw, M. The kinetic characteristics of human and trypanosomatid phosphofructokinases for the reverse reaction (2019), Biochem. J., 476, 179-191 .
[Ismail 2017] Ismail, R.; Ul Hussain, M. The up regulation of phosphofructokinase1 (PFK1) protein during chemically induced hypoxia is mediated by the hypoxia-responsive internal ribosome entry site (IRES) element, present in its untranslated region (2017), Biochimie, 139, 38-45 .
[Liu 2016] Liu, S.; Kang, P.; Cui, Z.; Wang, Z.; Chen, T. Increased riboflavin production by knockout of 6-phosphofructokinase I and blocking the Entner-Doudoroff pathway in Escherichia coli (2016), Biotechnol. Lett., 38, 1307-1314 .
[Lee 2020] Lee, J.; Shao, F.; Ling, J.; Lu, S.; Liu, R.; Du, L.; Chung, J.; Koh, S.; Leem, S.; Shao, J.; Xing, D.; An, Z.; Lu, Z. Phosphofructokinase 1 platelet isoform promotes beta-catenin transactivation for tumor development (2020), Front. Oncol., 10, 211 .
[Kanai 2019a] Kanai, S.; Shimada, T.; Narita, T.; Okabayashi, K. Regulation of canine skeletal muscle phosphofructokinase-1 by adenine nucleotides (2019), Int. J. Appl. Res. Vet. Med., 17, 10-16 .
[Koendjbiharie 2020] Koendjbiharie, J.G.; Hon, S.; Pabst, M.; Hooftman, R.; Stevenson, D.M.; Cui, J.; Amador-Noguez, D.; Lynd, L.R.; Olson, D.G.; van Kranenburg, R. The pentose phosphate pathway of cellulolytic clostridia relies on 6-phosphofructokinase instead of transaldolase (2020), J. Biol. Chem., 295, 1867-1878 .
[Shakir 2020] Shakir, N.; Bibi, T.; Aslam, M.; Rashid, N. Biochemical characterization of a highly active ADP-dependent phosphofructokinase from Thermococcus kodakarensis (2020), J. Biosci. Bioeng., 129, 6-15 .
[Webb 2017] Webb, B.A.; Dosey, A.M.; Wittmann, T.; Kollman, J.M.; Barber, D.L. The glycolytic enzyme phosphofructokinase-1 assembles into filaments (2017), J. Cell Biol., 216, 2305-2313 .
[Cardim Pires 2017] Cardim Pires, T.R.; Albanese, J.M.; Schwab, M.; Marette, A.; Carvalho, R.S.; Sola-Penna, M.; Zancan, P. Phosphofructokinase-P modulates P44/42 MAPK levels in HeLa Cells (2017), J. Cell. Biochem., 118, 1216-1226 .
[Kanai 2019b] Kanai, S.; Shimada, T.; Narita, T.; Okabayashi, K. Phosphofructokinase-1 and fructose bisphosphatase-1 in canine liver and kidney (2019), J. Vet. Med. Sci., 81, 1515-1521 .
[Kanai 2019c] Kanai, S.; Shimada, T.; Narita, T.; Okabayashi, K. Phosphofructokinase-1 subunit composition and activity in the skeletal muscle, liver, and brain of dogs (2019), J. Vet. Med. Sci., 81, 712-716 .
[Zhang 2016] Zhang, F.; Qian, X.; Qin, C.; Lin, Y.; Wu, H.; Chang, L.; Luo, C.; Zhu, D. Phosphofructokinase-1 negatively regulates neurogenesis from neural stem cells (2016), Neurosci. Bull., 32, 205-216 .